# Cytosol;Midbody ring
Organism: Homo sapiens
Source: HPA subcellular, additional location

Members (3):
- CEP112, PARP8, RDH8